ZIP10 is a negative determinant for anti-tumor effect of mannose in thyroid cancer by activating phosphate mannose isomerase
ZIP10 is a negative determinant for anti-tumor effect of mannose in thyroid cancer by activating phosphate mannose isomerase. Sharui Ma, et al. J Exp Clin Cancer Res. 2021;40:387. PMC8656095, F8

A schematic model of mannose killing thyroid cancer cells by inhibiting cellular glycolysis. Mannose enters the cell and converts into mannose-6-phophate which inhibits the enzymes of glycolytic pathway, such as hexokinase and phosphoglucose isomerase, thereby hindering cellular glycolysis. However, when PMI is highly activated by ZIP10-mediated extracellular Zn2+ influx, mannose-6-phosphate can be converted into fructose-6-phosphate by PMI, promoting cellular glycolysis and malignant phenotypes of cancer cells. Thus, ZIP10 is a negative determinant for the response of thyroid cancer cells to mannose
